Organism: Homo sapiens

Steps in order:

Reaction 1: FOXO1 binds PPARGC1A
Equation: PPARGC1A + FOXO1 → FOXO1:PPARGC1A
Location: nucleoplasm
Based on experiments in a mouse model system, FOXO1 forms a complex with the transcriptional co-activator PPARGC1A (PGC-1alpha). The interaction between FOXO1 and PPARGC1A is disrupted by AKT-mediated phosphorylation of FOXO1 (Puigserver et al. 2003).
Where:
  FOXO1:PPARGC1A = complex of PPARGC1A, FOXO1
Evidence (PubMed): 12754525
Leads to: step 2, step 4

Reaction 2: FOXO1,FOXO1:PPARGC1A,FOXO3,FOXO4,FOXO6 bind G6PC gene promoter
Equation: FOXO1,FOXO1:PPARGC1A,FOXO3,FOXO4,FOXO6 + G6PC gene (G6PC1) → FOXO1,FOXO1:PPARGC1A,FOXO3,FOXO4,FOXO6:G6PC gene
Location: nucleoplasm
Inhibitors (-): Insulin [extracellular region]
FOXO1 (Ayala et al. 1999, Onuma et al. 2006, Puigserver et al. 2003), FOXO3 (Onuma et al. 2006), FOXO4 (Yang et al. 2002) and FOXO6 (Kim et al. 2011) bind insulin response elements in the promoter of the G6PC gene, encoding Glucose-6-phosphatase. Formation of the complex between FOXO1 and PPARGC1A (PGC-1alpha) may be required for FOXO1 to bind the G6PC gene promoter (Puigserver et al. 2003). Binding of FOXO transcription factors to the G6PC gene promoter is negatively regulated by insulin.
Where:
  FOXO1,FOXO1:PPARGC1A,FOXO3,FOXO4,FOXO6 = any of FOXO1, FOXO6, FOXO1:PPARGC1A, FOXO3, FOXO4
  FOXO1,FOXO1:PPARGC1A,FOXO3,FOXO4,FOXO6:G6PC gene = complex of FOXO1,FOXO1:PPARGC1A,FOXO3,FOXO4,FOXO6, G6PC gene (G6PC1)
  Insulin = complex of 2xHC-INS(25-54), 4xHC-INS(90-110)
  2xHC-INS(25-54): with L-cystine (cross-link) at 31, L-cystine (cross-link) at 43
  4xHC-INS(90-110): with L-cystine (cross-link) at 95, L-cystine (cross-link) at 109, L-cystine (cross-link) at 96
Evidence (PubMed): 10480625, 16840535, 12754525, 11779849, 21940782
Leads to: step 3

Reaction 3: G6PC gene expression is stimulated by FOXO1,FOXO3,FOXO4,FOXO6
Equation: G6PC gene (G6PC1) [nucleoplasm] → G6PC (G6PC1) [endoplasmic reticulum membrane]
Positive regulators: FOXO1,FOXO1:PPARGC1A,FOXO3,FOXO4,FOXO6:G6PC gene [nucleoplasm] (active unit: FOXO1,FOXO1:PPARGC1A,FOXO3,FOXO4,FOXO6)
FOXO1 (Onuma et al. 2006), which can function in collaboration with PPARGC1A (PGC-1alpha) (Puigserver et al. 2003), FOXO3 (Onuma et al. 2006), FOXO4 (Yang et al. 2002) and FOXO6 (Kim et al. 2011) directly stimulate transcription of the G6PC gene, encoding Glucose-6-phosphatase. G6PC generates glucose and enables maintenance of steady glucose blood levels during fasting. FOXO6 mRNA levels increase in liver cells during fasting (Kim et al. 2011). Upregulation of G6PC expression by FOXO1 and FOXO6 is inhibited by insulin. FOXO-mediated induction of G6PC is involved in excessive endogenous glucose production and fasting hyperglycemia in diabetes (Kim et al. 2011).
Evidence (PubMed): 16840535, 12754525, 11779849, 21940782

Reaction 4: FOXO1:PPARGC1A,FOXO4 binds PCK1 gene promoter
Equation: PCK1 gene + FOXO1:PPARGC1A,FOXO3,FOXO4 → FOXO1:PPARGC1A,FOXO3,FOXO4:PCK1 gene
Location: nucleoplasm
Inhibitors (-): Insulin [extracellular region]
Based on studies in mice, FOXO1, in complex with PPARGC1A (PGC-1alpha), binds the promoter of the PCK1 gene, encoding Phosphoenolpyruvate carboxykinase, an enzyme in the gluconeogenesis pathway. Interaction of FOXO1 with PPARGC1A is inhibited by AKT-mediated phosphorylation of FOXO1, and binding of FOXO1 and PPARGC1A to the PKC1 promoter is inhibited by insulin (Puigserver et al. 2003).
FOXO3 (Hall et al. 2000) and FOXO4 (Yang et al. 2002) also bind the promoter of the PCK1 gene.
Where:
  FOXO1:PPARGC1A,FOXO3,FOXO4 = any of FOXO1:PPARGC1A, FOXO4, FOXO3
  FOXO1:PPARGC1A,FOXO3,FOXO4:PCK1 gene = complex of PCK1 gene, FOXO1:PPARGC1A,FOXO3,FOXO4
Evidence (PubMed): 10913147, 12754525, 11779849
Leads to: step 5

Reaction 5: PCK1 gene expression is stimulated by FOXO1:PPARGC1A
Equation: PCK1 gene [nucleoplasm] → PCK1 [cytosol]
Positive regulators: FOXO1:PPARGC1A,FOXO3,FOXO4:PCK1 gene [nucleoplasm] (active unit: FOXO1:PPARGC1A)
Based on studies in mice, FOXO1 and PPARGC1A (PGC-1alpha) directly stimulate transcription of the PCK1 gene, encoding a gluconeogenesis enzyme Phosphoenolpyruvate carboxykinase (Puigserver et al. 2003).
FOXO3 (Hall et al. 2000) and FOXO4 (Yang et al. 2002) also directly stimulates PCK1 gene transcription .
Evidence (PubMed): 10913147, 12754525, 11779849

Reaction 6: FOXO4 binds ATXN3
Equation: ATXN3 + FOXO4 → FOXO4:ATXN3
Location: nucleoplasm
Endogenous human FOXO4 forms a complex with endogenous human ATXN3 (Araujo et al. 2011), a deubiquitinase involved in protein homeostasis, transcription, cytoskeleton regulation and myogenesis (reviewed in Matos et al. 2018). ATXN3, however, does not deubiquitinate FOXO4. FOXO4 is not recruited to ATXN3-containing nuclear inclusions in spinocerebellar ataxia type 3 (SCA3) (Araujo et al. 2011).
Where:
  FOXO4:ATXN3 = complex of ATXN3, FOXO4
Evidence (PubMed): 21536589, 29959858
Leads to: step 7

Reaction 7: FOXO4:ATXN3 binds SOD2 gene promoter
Equation: FOXO4:ATXN3 + MnSOD (SOD2) (DNA) → FOXO4:ATXN3:SOD2 gene
Location: nucleoplasm
Endogenous human FOXO4 and ATXN3 form a complex that binds to adjacent FOXO- and ATXN3- binding sites in the promoter of the SOD2 gene, encoding mitochondrial manganese-dependent superoxide dismutase (Araujo et al. 2011).
Where:
  FOXO4:ATXN3:SOD2 gene = complex of FOXO4:ATXN3, MnSOD (SOD2) (DNA)
Evidence (PubMed): 21536589
Leads to: step 24

Reaction 8: FOXO6 binds PLXNA4 gene
Equation: FOXO6 + PLXNA4 gene → FOXO6:PLXNA4 gene
Location: nucleoplasm
Based on studies in mice, FOXO6 binds FOXO response elements in the PLXNA4 gene locus, encoding the semaphorin SEMA3A co-receptor PLXNA4. FOXO response elements are found in the promoter and the first intron of the mouse Plxna4 gene (Paap et al. 2016). The first intron of the human PLXNA4 gene contains several predicted FOXO response elements.
Where:
  FOXO6:PLXNA4 gene = complex of FOXO6, PLXNA4 gene
Evidence (PubMed): 27791111
Leads to: step 9

Reaction 9: PLXNA4 gene expression is stimulated by FOXO6
Equation: PLXNA4 gene [nucleoplasm] → PLXNA4 [plasma membrane]
Positive regulators: FOXO6:PLXNA4 gene [nucleoplasm] (active unit: FOXO6)
Based on studies in mice, FOXO6 directly stimulates transcription of the semaphorin SEMA3A co-receptor PLXNA4 (Plexin A4). Defects in migration of the radial glia during cortical development observed in Foxo6 knockout mice can be restored by ectopic overexpression of Plxna4 (Paap et al. 2016).
Evidence (PubMed): 27791111

Reaction 10: FOXO1,FOXO3 bind ABCA6 gene promoter
Equation: ABCA6 gene + FOXO1,FOXO3 → FOXO1,FOXO3:ABCA6 gene
Location: nucleoplasm
FOXO1 and FOXO3 bind forkhead box response elements in the promoter of the ABCA6 gene, encoding ATP-binding cassette sub-family A member 6, a putative transporter protein involved in lipid homeostasis (Gai et al. 2013).
Where:
  FOXO1,FOXO3 = any of FOXO1, FOXO3
  FOXO1,FOXO3:ABCA6 gene = complex of ABCA6 gene, FOXO1,FOXO3
Evidence (PubMed): 24028821
Leads to: step 11

Reaction 11: ABCA6 gene expression is stimulated by FOXO1,FOXO3
Equation: ABCA6 gene [nucleoplasm] → ABCA6 [plasma membrane]
Positive regulators: FOXO1,FOXO3:ABCA6 gene [nucleoplasm] (active unit: FOXO1,FOXO3)
FOXO1 and FOXO3 directly stimulate transcription of the ABCA6 (ATP-binding cassette sub-family A member 6) gene, encoding a putative transporter protein responsive to cholesterol and thought to be involved in lipid homeostasis (Gai et al. 2013).
Evidence (PubMed): 24028821

Reaction 12: FOXO1,FOXO3,FOXO4 bind IGFBP1 gene promoter
Equation: FOXO1,FOXO3,FOXO4 + IGFPB1 gene (IGFBP1) → FOXO1,FOXO3,FOXO4:IGFBP1 gene
Location: nucleoplasm
Inhibitors (-): Insulin [extracellular region]
FOXO1 (Tang et al. 1999), FOXO3 (Brunet et al. 1999, Hall et al. 2000) and FOXO4 (Kops et al. 1999, Yang et al. 2002) bind insulin response elements in the promoter of the IGFBP1 gene, encoding Insulin-like growth factor-binding protein 1. FOXO-mediated regulation of IGFBP1 gene expression is negatively regulated by insulin.
Where:
  FOXO1,FOXO3,FOXO4 = any of FOXO1, FOXO3, FOXO4
  FOXO1,FOXO3,FOXO4:IGFBP1 gene = complex of FOXO1,FOXO3,FOXO4, IGFPB1 gene (IGFBP1)
Evidence (PubMed): 10358014, 10913147, 11779849, 10217147, 10102273
Leads to: step 13

Reaction 13: IGFBP1 gene expression is stimulated by FOXO1,FOXO3,FOXO4
Equation: IGFPB1 gene (IGFBP1) [nucleoplasm] → IGFBP1 [extracellular region]
Positive regulators: FOXO1,FOXO3,FOXO4:IGFBP1 gene [nucleoplasm] (active unit: FOXO3,FOXO4)
FOXO1 (Tang et al. 1999), FOXO3 (Hall et al. 2000) and FOXO4 (Kops et al. 1999, Yang et al. 2002) directly stimulate transcription of IGFBP1 gene, encoding Insulin-like growth factor-binding protein 1.
Evidence (PubMed): 10358014, 10913147, 11779849, 10217147

Reaction 14: FOXO1 and NR3C1 bind TRIM63 gene promoter
Equation: MURF1 gene (TRIM63) + GR:Glucocorticoid ligand dimer + FOXO1 → FOXO1:NR3C1:(ALDO,11DCORST,CORST,CORT):TRIM63 gene
Location: nucleoplasm
Glucocorticoid receptor elements (GREs) and forkhead box elements are conserved in the promoter of the mouse, rat and human TRIM63 gene, encoding an E3 ubiquitin ligase TRIM63 (MuRF1) (Waddell et al. 2008).
Where:
  GR:Glucocorticoid ligand dimer = complex of 2 GR:Gluoocorticoid
  GR:Gluoocorticoid = complex of (NR3C1 ligand), NR3C1
  (NR3C1 ligand) = any of ALDO, 11DCORST, CORST, CORT
  ALDO = aldosterone
  11DCORST = 11-deoxycorticosterone
  CORST = corticosterone
  CORT = cortisol
  FOXO1:NR3C1:(ALDO,11DCORST,CORST,CORT):TRIM63 gene = complex of MURF1 gene (TRIM63), GR:Glucocorticoid ligand dimer, FOXO1
Evidence (PubMed): 18612045
Leads to: step 22

Reaction 15: FOXO1 binds POMC gene promoter
Equation: POMC gene + FOXO1 → FOXO1:POMC gene
Location: nucleoplasm
Based on studies in mice, FOXO1 binds the promoter of the POMC gene, encoding Pro-opiomelanocortin (Kitamura et al. 2006). FOXO1-mediated repression of the POMC gene is positively regulated by SIRT1-mediated deacetylation of FOXO1 (Cakir et al. 2009).
Where:
  FOXO1:POMC gene = complex of POMC gene, FOXO1
Evidence (PubMed): 16604086, 20020036
Leads to: step 16

Reaction 16: POMC gene expression is inhibited by FOXO1
Equation: POMC gene [nucleoplasm] → POMC(138-150) [extracellular region]
Inhibitors (-): FOXO1:POMC gene [nucleoplasm] (active unit: FOXO1)
Based on studies in mice, FOXO1 represses transcription of the POMC gene, encoding Pro-opiomelanocortin, in hypothalamic anorexigenic neurons. FOXO1-mediated repression of the POMC gene involves the recruitment of histone deacetylases and the NcoR repressor complex to the POMC gene promoter. Leptin inhibits binding of FOXO1 and promotes binding of STAT3 to the POMC gene promoter, thus stimulating POMC gene transcription. One of the cleavage products of Pro-opiomelanocortin is melanocyte-stimulating hormone alpha, which suppresses food intake (Kitamura et al. 2006, Kim et al. 2006).
Evidence (PubMed): 16783365, 16604086

Reaction 17: FOXO1 binds NPY gene promoter
Equation: FOXO1 + NPY gene → FOXO1:NPY gene
Location: nucleoplasm
In the hypothalamic orexigenic neurons FOXO1 binds to the insulin responsive elements (IREs) in the promoter of the NPY gene (Kim et al. 2006), encoding neuropeptide-Y .
Where:
  FOXO1:NPY gene = complex of FOXO1, NPY gene
Evidence (PubMed): 16783365
Leads to: step 18

Reaction 18: NPY gene expression is stimulated by FOXO1
Equation: NPY gene [nucleoplasm] → NPY [extracellular region]
Positive regulators: FOXO1:NPY gene [nucleoplasm] (active unit: FOXO1)
FOXO1 directly stimulates transcription of the NPY gene, encoding neuropeptide-Y, in hypothalamic orexigenic neurons. NPY stimulates food intake and weight gain. Insulin and leptin, through PI3K/AKT signaling, inhibit FOXO1-mediated upregulation of NPY expression (Kim et al. 2006). NPY may act through a positive feedback loop to increase the transcriptional activity of FOXO1 through the PKA/CREB pathway (Hong et al. 2012).
Evidence (PubMed): 16783365, 22876196

Reaction 19: FOXO1 binds AGRP gene promoter
Equation: AGRP gene + FOXO1 → FOXO1:AGRP gene
Location: nucleoplasm
Based on studies in mouse hypothalamic neurons, FOXO1 binds the promoter of the AGRP gene, encoding Agouti-related protein (Kitamura et al. 2006).
Where:
  FOXO1:AGRP gene = complex of AGRP gene, FOXO1
Evidence (PubMed): 16604086
Leads to: step 20

Reaction 20: AGRP gene expression is stimulated by FOXO1
Equation: AGRP gene → AGRP
Location: nucleoplasm
Positive regulators: FOXO1:AGRP gene (active unit: FOXO1)
Based on studies in mice, FOXO1 directly promotes transcription of the AGRP gene, encoding Agouti-related protein, in orexigenic neurons of the hypothalamus. AGRP promotes food intake and weight gain. FOXO1-mediated upregulation of AGRP gene transcription involves recruitment of histone actyltransferases to the AGRP gene promoter and displacement of the NcoR transcriptional repressor complex. Leptin inhibits FOXO1-mediated upregulation of AGRP, probably acting through STAT3 (Kitamura et al. 2006, Kim et al. 2006).
Evidence (PubMed): 16783365, 16604086

Reaction 21: FOXO1,FOXO3 and SMAD3 bind TRIM63 gene promoter
Equation: p-2S-SMAD2,3:SMAD4 + MURF1 gene (TRIM63) + FOXO1,FOXO3 → FOXO1,FOXO3:p-2S-SMAD2/3:SMAD4:TRIM63 gene
Location: nucleoplasm
FOXO1 and FOXO3 can bind to the promoter of the TRIM63 gene, encoding an E3 ubiquitin ligase MURF1, together with SMAD3 (Bollinger et al. 2014, Wang et al. 2017). SMAD3 in the nucleus exist as a heterotrimer composed of two molecules of SMAD2 or SMAD3 and one molecule of SMAD4.
Where:
  p-2S-SMAD2,3:SMAD4 = any of p-2S-SMAD3:p-2S-SMAD3:SMAD4, p-2S-SMAD2:p-2S-SMAD2:SMAD4, p-2S-SMAD2:p-2S-SMAD3:SMAD4
  p-2S-SMAD3:p-2S-SMAD3:SMAD4 = complex of SMAD4, 2 p-2S-SMAD3
  p-2S-SMAD3: with O-phospho-L-serine at 423, O-phospho-L-serine at 425
  p-2S-SMAD2:p-2S-SMAD2:SMAD4 = complex of SMAD4, 2 p-2S-SMAD2
  p-2S-SMAD2: with O-phospho-L-serine at 465, O-phospho-L-serine at 467
  p-2S-SMAD2:p-2S-SMAD3:SMAD4 = complex of SMAD4, p-2S-SMAD2, p-2S-SMAD3
  FOXO1,FOXO3:p-2S-SMAD2/3:SMAD4:TRIM63 gene = complex of p-2S-SMAD2,3:SMAD4, MURF1 gene (TRIM63), FOXO1,FOXO3
Evidence (PubMed): 24920680
Leads to: step 22

Reaction 22: TRIM63 gene expression is stimulated by FOXO1 and FOXO3
Equation: MURF1 gene (TRIM63) [nucleoplasm] → TRIM63 [cytosol]
Positive regulators: FOXO1:NR3C1:(ALDO,11DCORST,CORST,CORT):TRIM63 gene [nucleoplasm] (active unit: FOXO1, GR:Glucocorticoid ligand dimer) | FOXO1,FOXO3:p-2S-SMAD2/3:SMAD4:TRIM63 gene [nucleoplasm] (active unit: FOXO1,FOXO3, p-2S-SMAD2,3:SMAD4)
FOXO1 and activated glucocorticoid receptor (NR3C1) directly activate transcription of the TRIM63 gene, acting synergistically. TRIM63 (MuRF1) is an E3 ubiquitin ligase involved in degradation of muscle proteins and muscle atrophy during starvation, similar to FBXO31 (atrogin-1) (Waddell et al. 2008).
FOXO1 and FOXO3 directly activate TRIM63 gene transcription acting synergistically with SMAD3 (Bollinger et al. 2014, Wang et al. 2017). SMAD3 in the nucleus exist as a heterotrimer composed of two molecules of SMAD2 or SMAD3 and one molecule of SMAD4.
Evidence (PubMed): 18612045, 27869526, 24920680

Reaction 23: FOXO3 binds SOD2 gene promoter
Equation: MnSOD (SOD2) (DNA) + FOXO3 → FOXO3:SOD2 gene
Location: nucleoplasm
Positive regulators: SIRT3
FOXO3 binds forkhead box elements in the promoter region of the SOD2 gene, encoding mitochondrial manganese-dependent superoxide dismutase (Kops et al. 2002). FOXO3-mediated upregulation of the SOD2 gene transcription is positively regulated by SIRT3 histone deacetylase, which deacetylates FOXO3 under conditions of oxidative stress and increases nuclear localization of FOXO3 (Sundaresan et al. 2009, Rangarajan et al. 2015, Yang et al. 2016).
Where:
  FOXO3:SOD2 gene = complex of MnSOD (SOD2) (DNA), FOXO3
Evidence (PubMed): 12239572, 27064125, 19652361, 26523980
Leads to: step 24

Reaction 24: SOD2 gene expression is stimulated by FOXO4, FOXO3 and FOXO1
Equation: MnSOD (SOD2) (DNA) [nucleoplasm] → SOD2 [mitochondrial matrix]
Positive regulators: FOXO1 [nucleoplasm] | FOXO4:ATXN3:SOD2 gene [nucleoplasm] (active unit: FOXO4:ATXN3) | FOXO3:SOD2 gene [nucleoplasm] (active unit: FOXO3)
FOXO3 directly stimulates transcription of the SOD2 gene, encoding mitochondrial manganese-dependent superoxide dismutase (Kops et al. 2002). FOXO4 and ATXN3, which form a complex, also directly stimulate SOD2 gene transcription (Araujo et al. 2011). Acetylation of FOXO4 by EP300 (p300) or CREBBP (CBP) in response to oxidative stress does not affect FOXO4-mediated induction of SOD2 gene transcription (Dansen et al. 2009). FOXO1 positively regulates SOD2 transcription (Hori et al. 2013, Guan et al. 2016), but direct binding of FOXO1 to the SOD2 gene promoter has not been demonstrated.
Evidence (PubMed): 12239572, 24040102, 27547294, 21536589, 19648934

Reaction 25: FOXO1 binds RETN gene promoter
Equation: RETN gene + FOXO1 → FOXO1:RETN gene
Location: nucleoplasm
Based on studies in mice, FOXO1 binds the promoter of the RESTN gene, encoding resistin (Liu et al. 2014).
Where:
  FOXO1:RETN gene = complex of RETN gene, FOXO1
Evidence (PubMed): 24291305
Leads to: step 26

Reaction 26: RETN gene expression is stimulated by FOXO1
Equation: RETN gene [nucleoplasm] → RETN [extracellular region]
Positive regulators: FOXO1:RETN gene [nucleoplasm] (active unit: FOXO1)
Based on studies in mice, transcription of the RETN gene, encoding resistin, is directly stimulated by FOXO1 (Liu et al. 2014). Resistin is an adipocyte specific hormone that suppresses insulin-mediated uptake of glucose by adipose cells (Steppan et al. 2001).
Evidence (PubMed): 24291305, 11201732

Reaction 27: FOXO1 and SIN3A:HDAC complex bind GCK gene promoter
Equation: GCK gene + SIN3A:HDAC1,HDAC2 dimers + FOXO1 → FOXO1:SIN3A:HDAC1.HDAC2 dimers:GCK gene
Location: nucleoplasm
Based on studies in mice, FOXO1 recruits transcriptional repressor SIN3A and histone deacetylases (HDACs) of the I class to the promoter of the GCK gene, encoding glucokinase (Langlet et al. 2017).
Where:
  SIN3A:HDAC1,HDAC2 dimers = any of SIN3A:HDAC1:HDAC2, SIN3A:HDAC1 homodimer, SIN3A:HDAC2 homodimer
  SIN3A:HDAC1:HDAC2 = complex of SIN3A, HDAC1:HDAC2
  HDAC1:HDAC2 = complex of HDAC2, HDAC1
  SIN3A:HDAC1 homodimer = complex of HDAC1 homodimer, SIN3A
  HDAC1 homodimer = complex of 2 HDAC1
  SIN3A:HDAC2 homodimer = complex of HDAC2 homodimer, SIN3A
  HDAC2 homodimer = complex of 2 HDAC2
  FOXO1:SIN3A:HDAC1.HDAC2 dimers:GCK gene = complex of FOXO1:SIN3A:HDAC1,HDAC2 dimers, GCK gene
  FOXO1:SIN3A:HDAC1,HDAC2 dimers = complex of SIN3A:HDAC1,HDAC2 dimers, FOXO1
Evidence (PubMed): 29056338
Leads to: step 28

Reaction 28: GCK gene expression is inhibited by FOXO1, SIN3A and HDACs
Equation: GCK gene [nucleoplasm] → GCK [cytosol]
Inhibitors (-): FOXO1:SIN3A:HDAC1.HDAC2 dimers:GCK gene [nucleoplasm] (active unit: FOXO1:SIN3A:HDAC1,HDAC2 dimers)
Based on studies in mice, FOXO1, together with SIN3A and histone deacetylases (HDACs), directly represses transcription of the GCK gene, encoding glucokinase. Insulin interferes with FOXO1-mediated repression of GCK expression, resulting in upregulation of GCK and stimulation of lipogenesis (Langlet et al. 2017).
Evidence (PubMed): 29056338

Reaction 29: FOXO1 binds SREBF1 gene promoter
Equation: SREBF1 gene + FOXO1 → FOXO1:SREBF1 gene
Location: nucleoplasm
FOXO1 binds to the promoter of the SREBF1 (SREBP1) gene, encoding Sterol regulatory element-binding protein 1, a transcriptional activator required for lipid homeostasis. Binding of FOXO1 to the SREBF1 promoter is inhibited by insulin (Deng et al. 2012).
Where:
  FOXO1:SREBF1 gene = complex of SREBF1 gene, FOXO1
Evidence (PubMed): 22511764
Leads to: step 30

Reaction 30: SREBF1 gene expression is inhibited by FOXO1
Equation: SREBF1 gene [nucleoplasm] → SREBF1(1-1147) [endoplasmic reticulum membrane]
Inhibitors (-): FOXO1:SREBF1 gene [nucleoplasm] (active unit: FOXO1)
FOXO1 directly represses transcription of the SREBF1 (SREBP1) gene, encoding Sterol regulatory element-binding protein 1, a transcriptional activator required for lipid homeostasis (Deng et al. 2012). FOXO1 binding interferes with recruitment of SREBF1 transcriptional activator NR1H3 (LXRA) to the SREBF1 promoter (Liu et al. 2010). CRY1, a transcriptional target of SREBF1, downregulates FOXO1 protein levels by promoting MDM2-mediated polyubiquitination and degradation of FOXO1 (Jang et al. 2016).
Evidence (PubMed): 22511764, 27412556, 20868688

Reaction 31: FOXO3,FOXO6,(FOXO1) binds CAT gene promoter
Equation: FOXO3,FOXO6,(FOXO1) + CAT gene → FOXO3,FOXO6,(FOXO1):CAT gene
Location: nucleoplasm
Positive regulators: SIRT3
Based on studies with mouse FOXO proteins, FOXO3 (Rangarajan et al. 2015, Song et al. 2016) and FOXO6 (Kim et al. 2014) bind forkhead box elements in the promoter of the CAT gene, encoding the enzyme catalase. Catalase converts hydrogen peroxide to water and oxygen, thus protecting cells from the oxidative stress. FOXO1 positively regulates CAT gene transcription (Awad et al. 2014, Liao et al. 2016, Guo et al. 2016) and is probably able to bind to forkhead box elements in the CAT gene promoter.
FOXO3-mediated upregulation of the CAT gene transcription is positively regulated by SIRT3 histone deacetylase, which deacetylates FOXO3 under conditions of oxidative stress and increases nuclear localization of FOXO3 (Sundaresan et al. 2009, Rangarajan et al. 2015, Yang et al. 2016).
Where:
  FOXO3,FOXO6,(FOXO1) = any of FOXO3, FOXO6, FOXO1
  FOXO3,FOXO6,(FOXO1):CAT gene = complex of FOXO3,FOXO6,(FOXO1), CAT gene
Evidence (PubMed): 25007762, 27064125, 19652361, 26523980, 24167160, 26052839, 26700816, 27731402
Leads to: step 32

Reaction 32: CAT gene expression is stimulated by FOXO3,FOXO6,(FOXO1)
Equation: CAT gene [nucleoplasm] → CAT [cytosol]
Positive regulators: FOXO3,FOXO6,(FOXO1):CAT gene [nucleoplasm] (active unit: FOXO3,FOXO6,(FOXO1))
Transcription of the CAT gene is directly stimulated by FOXO3 (Rangarajan et al. 2015, Song et al. 2016) and FOXO6 (Kim et al. 2014), and is positively regulated by FOXO1 (Awad et al. 2014, Liao et al. 2016, Guo et al. 2016), although direct regulation by FOXO1 has not been demonstrated. CAT encodes the enzyme catalase, which converts hydrogen peroxide to water and oxygen, thus protecting cells from the oxidative stress.
Evidence (PubMed): 25007762, 26523980, 24167160, 26052839, 26700816, 27731402

Reaction 33: FOXO1,FOXO3,(FOXO4) bind FBXO32 gene promoter
Equation: FOXO1,FOXO3,(FOXO4) + FBXO32 gene → FOXO1,FOXO3,(FOXO4):FBXO32 gene
Location: nucleoplasm
Based on studies with recombinant human proteins and the mouse Fbxo32 (Atrogin-1) promoter, FOXO1 (Sandri et al. 2004), FOXO3 (Raffaello et al. 2010), and possibly FOXO4 bind the promoter of the FBXO32 gene.
Where:
  FOXO1,FOXO3,(FOXO4) = any of FOXO1, FOXO3, FOXO4
  FOXO1,FOXO3,(FOXO4):FBXO32 gene = complex of FOXO1,FOXO3,(FOXO4), FBXO32 gene
Evidence (PubMed): 20921137, 15109499
Leads to: step 34

Reaction 34: FBXO32 gene expression is stimulated by FOXO1,FOXO3,(FOXO4)
Equation: FBXO32 gene [nucleoplasm] → FBXO32 [cytosol]
Positive regulators: FOXO1,FOXO3,(FOXO4):FBXO32 gene [nucleoplasm] (active unit: FOXO1,FOXO3,(FOXO4))
Transcription of the FBXO32 gene, encoding Atrogin-1, is positively regulated by FOXO1, FOXO3 and FOXO4 (Senf et al. 2011). Direct binding to the FBXO32 gene promoter has been demonstrated for FOXO1 (Sandri et al. 2004) and FOXO3 (Raffaello et al. 2010), but not FOXO4. Atrogin-1 is a component of an SCF ubiquitin ligase complex that promotes degradation of muscle cell proteins during muscle atrophy (Tintignac et al. 2005). The ability of the Insulin-like growth factor 1 (IGF1) to prevent muscle atrophy depends on PI3K/AKT-mediated inactivation of FOXO transcription factors (Stitt et al. 2004). Acetylation of FOXO3 negatively regulates FOXO3-mediated upregulation of FBXO32 (Bertaggia et al. 2012).
Evidence (PubMed): 21389279, 20921137, 22094330, 15109499, 15531760, 15125842

Genes (30): ABCA6, AGRP, ATXN3, CAT, FBXO32, FOXO1, FOXO3, FOXO4, FOXO6, G6PC1, GCK, HDAC1, HDAC2, IGFBP1, INS, NPY, NR3C1, PCK1, PLXNA4, POMC, PPARGC1A, RETN, SIN3A, SIRT3, SMAD2, SMAD3, SMAD4, SOD2, SREBF1, TRIM63

These steps make up the pathway: FOXO-mediated transcription of oxidative stress, metabolic and neuronal genes
Reactome R-HSA-9615017

Parent pathway: FOXO-mediated transcription

FOXO6, the least studied member of the FOXO family, directly stimulates transcription of PLXNA4 gene, encoding a co-factor for the semaphorin SEMA3A receptor. FOXO6-mediated regulation of PLXNA4 expression plays an important role in radial glia migration during cortical development (Paap et al. 2016).
FOXO-mediated up-regulation of genes involved in reduction of the oxidative stress burden is not specific to neurons, but plays an important role in neuronal survival and neurodegenerative diseases. FOXO3 and FOXO4, and possibly FOXO1, directly stimulate transcription of the SOD2 gene, encoding mitochondrial manganese-dependent superoxide dismutase, which converts superoxide to the less harmful hydrogen peroxide and oxygen (Kops et al. 2002, Hori et al. 2013, Araujo et al. 2011, Guan et al. 2016). FOXO4 stimulates SOD2 gene transcription in collaboration with ATXN3, a protein involved in spinocerebellar ataxia type 3 (SCA3) (Araujo et al. 2011). FOXO3 and FOXO6, and possibly FOXO1, directly stimulate transcription of the CAT gene, encoding catalase, an enzyme that converts hydrogen peroxide to water and oxygen, thus protecting cells from the oxidative stress (Awad et al. 2014, Kim et al. 2014, Rangarajan et al. 2015, Song et al. 2016, Liao et al. 2016, Guo et al. 2016).
FOXO transcription factors regulate transcription of several genes whose protein products are secreted from hypothalamic neurons to control appetite and food intake: NPY gene, AGRP gene and POMC gene. At low insulin levels, characteristic of starvation, FOXO transcription factors bind to insulin responsive elements (IRES) in the regulatory regions of NPY, AGRP and POMC gene. FOXO1 directly stimulates transcription of the NPY gene, encoding neuropeptide-Y (Kim et al. 2006, Hong et al. 2012), and the AGRP gene, encoding Agouti-related protein (Kitamura et al. 2006, Kim et al. 2006), which both stimulate food intake. At the same time, FOXO1 directly represses transcription of the POMC gene, encoding melanocyte stimulating hormone alpha , which suppresses food intake (Kitamura et al. 2006, Kim et al. 2006). When, upon food intake, blood insulin levels rise, insulin-mediated activation of PI3K/AKT signaling inhibits FOXO transcriptional activity.
In liver cells, FOXO transcription factors regulate transcription of genes involved in gluconeogenesis: G6PC gene, encoding glucose-6-phosphatase and PCK1 gene, encoding phosphoenolpyruvate carboxykinase. Actions of G6PC and PCK1 enable steady glucose blood levels during fasting. FOXO1, FOXO3 and FOXO4 directly stimulate PCK1 gene transcription (Hall et al. 2000, Yang et al. 2002, Puigserver et al. 2003), while all four FOXOs, FOXO1, FOXO3, FOXO4 and FOXO6 directly stimulate G6PC gene transcription (Yang et al. 2002, Puigserver et al. 2003, Onuma et al. 2006, Kim et al. 2011). FOXO-mediated induction of G6PC and PCK1 genes is negatively regulated by insulin-induced PI3K/AKT signaling.
FOXO1, FOXO3 and FOXO4 directly stimulate transcription of the IGFBP1 gene, encoding insulin growth factor binding protein 2 (Tang et al. 1999, Kops et al. 1999, Hall et al. 2000, Yang et al. 2002), which increases sensitivity of cells to insulin.
FOXO1 and FOXO3 directly stimulate transcription of the ABCA6 (ATP-binding cassette sub-family A member 6) gene, encoding a putative transporter protein that is thought to be involved in lipid homeostasis (Gai et al. 2013). The GCK (glucokinase) gene is another gene involved in lipid homeostasis that is regulated by FOXOs. FOXO1, acting with the SIN3A:HDAC complex, directly represses the GCK gene transcription, thus repressing lipogenesis in the absence of insulin (Langlet et al. 2017). The SREBF1 (SREBP1) gene, which encodes a transcriptional activator required for lipid homeostasis, is directly transcriptionally repressed by FOXO1 (Deng et al. 2012). Transcription of the RETN gene, encoding resistin, an adipocyte specific hormone that suppresses insulin-mediated uptake of glucose by adipose cells, is directly stimulated by FOXO1 (Liu et al. 2014).
Transcription of two genes encoding E3 ubiquitin ligases FBXO32 (Atrogin-1) and TRIM63 (MURF1), involved in degradation of muscle proteins and muscle wasting during starvation, is positively regulated by FOXO transcription factors (Sandri et al. 2004, Waddell et al. 2008, Raffaello et al. 2010, Senf et al. 2011, Bollinger et al. 2014, Wang et al. 2017).
Evidence (PubMed): 12239572, 10358014, 22876196, 18612045, 26523980, 11779849, 25007762, 20921137, 16840535, 12754525, 27547294, 15109499, 16604086, 26052839, 21940782, 26700816, 24920680, 16783365, 10913147, 29056338, 21536589, 24167160, 24028821, 27869526, 10217147, 21389279, 24291305, 24040102, 22511764, 27791111, 27731402